L-threonine biosynthesis in Lactococcus lactis subsp. cremoris (Streptococcus cremoris)

Class: Amino-acid biosynthesis

Sub-pathway: L-threonine from L-aspartate
Step 3 of 5: Homoserine dehydrogenase, gene hom, UniProt P52985, EC 1.1.1.3
  L-aspartate 4-semialdehyde + NADPH + H(+) => L-homoserine + NADP(+) [RHEA:15761]
  L-aspartate 4-semialdehyde + NADH + H(+) => L-homoserine + NAD(+) [RHEA:15757]
  Cofactors: a metal cation
  Function: Catalyzes the conversion of L-aspartate-beta-semialdehyde (L-Asa) to L-homoserine (L-Hse), the third step in the biosynthesis of threonine and methionine from aspartate.
  Evidence for the pathway: by similarity
Step 4 of 5: Homoserine kinase, gene thrB, UniProt P52991, EC 2.7.1.39
  L-homoserine + ATP = O-phospho-L-homoserine + ADP + H(+) [RHEA:13985]
  Location: Cytoplasm
  Function: Catalyzes the ATP-dependent phosphorylation of L-homoserine to L-homoserine phosphate.
